Reaction: S-adenosyl-L-homocysteine + H(+) + 24-alkyl sterol 1 = S-adenosyl-L-methionine + 26,27-dehydrozymosterol
Mass and charge balanced.

The same reaction in each source database:
- ModelSEED: S-Adenosyl-L-methionine + 26,27-dehydrozymosterol = S-Adenosyl-homocysteine + H+ + 24-alkyl sterol 1

Names: 24C methyltransferase; RXN-11201.c
EC numbers: 2.1.1.-
Source identifiers: ModelSEED rxn21490
MetaNetX MNXR175961
